# C1c-C1c:*-*:C1a+C1y+N1a-C1a+C1y+N1a
KEGG reaction class RC03410 (atom-type changes at the reaction centre, the different atoms and the matched atoms)

[Substrate-product pairs]
* Gentamicin C2 / Gentamicin C2a
* Antibiotic JI-20B / Antibiotic JI-20Ba

[Reactions]
* Gentamicin C2 <=> Gentamicin C2a (R11300)
* Antibiotic JI-20B <=> Antibiotic JI-20Ba (R11301)

[Pathways]
* Neomycin, kanamycin and gentamicin biosynthesis (rn00524)
* Biosynthesis of secondary metabolites (rn01110)

[Orthologs]
* JI-20B transaminase / epimerase [EC:2.6.1.-] (K20597)
